Cross-talk of PPARG with other receptors in breast cancer cells
The Role of PPARγ Ligands in Breast Cancer: From Basic Research to Clinical Studies. Giuseppina Augimeri, et al. Cancers (Basel). 2020 Sep;12(9):2623. PMC7564201, F5

Cross-talk of PPARγ with other receptors in breast cancer cells. PPARγ ligands inhibit the leptin transcription and leptin-induced activation of JAK-STAT (Janus kinase/signal transducers and activators of transcription) and MAPK (mitogen-activated protein kinase) signaling. Moreover, ligand-activated PPARγ interferes with the human epidermal growth factor receptor 2/3 (HER2/HER3) pathway, decreases aromatase expression, trans represses the estrogen receptor α (ERα) target genes, and interacts with ERα antagonizing the activation of survival phosphatidylinositol 3-kinase (PI3K)/AKT (protein kinase B) signaling cascade, thus regulating breast cancer proliferation.
